Organism: Staphylococcus aureus (strain JH9)

Sub-pathway: (R)-pantoate from 3-methyl-2-oxobutanoate
Step 1 of 2: 3-methyl-2-oxobutanoate hydroxymethyltransferase, gene panB (SaurJH9_2621), UniProt A5IW24, EC 2.1.2.11
  (6R)-5,10-methylene-5,6,7,8-tetrahydrofolate + 3-methyl-2-oxobutanoate + H2O = 2-dehydropantoate + (6S)-5,6,7,8-tetrahydrofolate [RHEA:11824]
  Cofactors: Mg(2+)
  Location: Cytoplasm
  Evidence for the pathway: by sequence model

Sub-pathway: beta-alanine from L-aspartate
Step 1 of 1: Aspartate 1-decarboxylase, gene panD (SaurJH9_2619), UniProt A5IW22, EC 4.1.1.11
  L-aspartate + H(+) = beta-alanine + CO2 [RHEA:19497]
  Cofactors: pyruvate
  Location: Cytoplasm
  Function: Catalyzes the pyruvoyl-dependent decarboxylation of aspartate to produce beta-alanine.
  Evidence for the pathway: by sequence model

Sub-pathway: (R)-pantothenate from (R)-pantoate and beta-alanine
Step 1 of 1: Pantothenate synthetase, gene panC (SaurJH9_2620), UniProt A5IW23, EC 6.3.2.1
  (R)-pantoate + beta-alanine + ATP = (R)-pantothenate + AMP + diphosphate + H(+) [RHEA:10912]
  Location: Cytoplasm
  Evidence for the pathway: by sequence model

Pathway: (R)-pantothenate biosynthesis (cofactor biosynthesis) in Staphylococcus aureus (strain JH9).
